# Paltusotine hydrochloride (JAN/USAN)
KEGG drug D12478
Also called: Palsonify (TN)

## Properties
* Formula: C27H22F2N4O. HCl
* Exact mass: 492.1528
* Mol weight: 492.94

## Efficacy
* Antineoplastic, Somatostatin receptor agonist

## Diseases
* Acromegaly

## Targets
* SSTR2

## Pathways of the targets
* cAMP signaling pathway (hsa04024)
* Neuroactive ligand-receptor interaction (hsa04080)
* Hormone signaling (hsa04081)
* Growth hormone synthesis, secretion and action (hsa04935)

## Interactions
* DDI search

## Class
* Hormonal agent
* DG01588  Somatostatin receptor agonist

## Classification
* Anatomical Therapeutic Chemical (ATC) classification > H SYSTEMIC HORMONAL PREPARATIONS, EXCL. SEX HORMONES AND INSULINS > H01 PITUITARY AND HYPOTHALAMIC HORMONES AND ANALOGUES > H01C HYPOTHALAMIC HORMONES > H01CB Somatostatin and analogues > H01CB06 Paltusotine
* Drug groups > Hormonal agent > DG01588  Somatostatin receptor agonist > DG03248  Paltusotine
* Target-based classification of drugs > G Protein-coupled receptors > Rhodopsin family > Somatostatin > SSTR2
* New drug approvals in the USA [br08319.html] > New molecular entities and new therapeutic biological products
* New drug approvals in Europe [br08329.html] > European public assessment reports (EPAR) authorised medicine
* New drug approvals in the USA, Europe and Japan [br08328.html] > Approval dates by FDA, EMA and PMDA

## Comment
* Treatment of acromegaly, carcinoid syndrome and neuroendocrine tumors
* ATC code: H01CB06
* Chemical structure group: DG03248
* Product (DG03248): D12478<US>

## Cross-references
* CAS: 2361216-83-1
* PubChem: 497620891
